Capecitabine Predicted Metabolism Pathway (SMP0174788, PW176466)

Organism: Homo sapiens
Category: Metabolic

Summary
Metabolites of Capecitabine are predicted with biotransformer.

Proteins
Cytochrome P450 1A2 (CYP1A2, P05177); Cytochrome P450 3A4 (CYP3A4, P08684)

Compounds and other labels in the diagram
Capecitabine; Liver

References
PMID 35536252, PMID 2575218, PMID 3755823, PMID 3462722, PMID 11181494, PMID 3460094, PMID 3267210